Transport, nucleus in Chlamydomonas reinhardtii
Subsystem of iRC1080, a genome-scale metabolic model of Chlamydomonas reinhardtii. It holds 15 reactions and 2 genes.

1. 2-Dehydropantoate transport, nucleus
   2-Dehydropantoate [cytosol] <=> 2-Dehydropantoate [nucleus]

2. S-Adenosylhomocysteine transport, nucleus
   S-Adenosyl-L-homocysteine [cytosol] <=> S-Adenosyl-L-homocysteine [nucleus]

3. S-Adenosyl-L-methionine transport, nucleus
   S-Adenosyl-L-methionine [cytosol] <=> S-Adenosyl-L-methionine [nucleus]

4. AMP transport via diffusion  cytosol to nucleus
   AMP [nucleus] <=> AMP [cytosol]

5. Adenosine 5'-phosphosulfate transport, nucleus
   Adenosine 5'-phosphosulfate [cytosol] <=> Adenosine 5'-phosphosulfate [nucleus]

6. GMP transport, nucleus
   GMP [cytosol] <=> GMP [nucleus] + H+ [nucleus]

7. Hydrogen peroxide nuclear transport
   Hydrogen peroxide [cytosol] <=> Hydrogen peroxide [nucleus]

8. H2O transport  nuclear
   H2O [nucleus] <=> H2O [cytosol]

9. NAD transport  nuclear through pores
   Nicotinamide adenine dinucleotide [nucleus] => Nicotinamide adenine dinucleotide [cytosol]

10. Ammonia nuclear transport
   Ammonium [cytosol] <=> Ammonium [nucleus]

11. O2 transport (diffusion), nucleus
   O2 [cytosol] <=> O2 [nucleus]

12. Phosphate transport, nuclear
   Phosphate [nucleus] <=> Phosphate [cytosol]
   Genes: CRv4_Au5_s3_g10596_t1

13. Sulfate transport, nucleus
   Sulfate [cytosol] <=> Sulfate [nucleus]

14. UDP-glucose ABC transporter, nuclear
   ATP [cytosol] + H2O [cytosol] + UDPglucose [cytosol] => ADP [cytosol] + H+ [cytosol] + Phosphate [cytosol] + UDPglucose [nucleus]
   Genes: CRv4_Au5_s16_g6512_t1

15. Udp intracellular transport, nucleus
   UDP [cytosol] <=> UDP [nucleus]

Genes: CRv4_Au5_s3_g10596_t1, CRv4_Au5_s16_g6512_t1